IGKV1-39: pathway-derived functional interactions
Reactome functional interaction network. Organism: Homo sapiens.

- IGKV1-39 acts on [catalysis, same complex, shared input] VAV2, VAV3.
- IGKV1-39 acts on [catalysis] C2, C4A, C4B, GAB2, GRAP2, ITK, LAT, LAT2, LCP2, PRKCQ, RAC1, SHC1, TEC.
- IGKV1-39 acts on and is acted on by [activation, catalysis, same complex, shared input] C1QA, C1QB, C1QC.
- IGKV1-39 acts on and is acted on by [catalysis, same complex, shared input] BLNK, BTK, CD247, CD3G, CD79A, CD79B, FCGR1A, FCGR2A, FCGR3A, GRB2, IGHD, IGHG1, IGHG2, IGHG3, IGHG4, IGHM, IGHV, IGHV1-2, IGHV1-46, IGHV1-69, IGHV2-5, IGHV2-70, IGHV3-11, IGHV3-13, IGHV3-23, IGHV3-30, IGHV3-33, IGHV3-48, IGHV3-53, IGHV3-7, IGHV3-9, IGHV4-34, IGHV4-39, IGHV4-59, IGHV7-81, IGKC, NCK1, PLCG1, PLCG2, SH3KBP1, SOS1, VAV1.
- IGKV1-39 acts on and is acted on by [catalysis, shared input] IGKV1-12, IGKV1-16, IGKV1-17, IGKV1-33, IGKV1-5, IGKV1D-12, IGKV1D-16, IGKV2-29, IGKV2-30, IGKV2D-28, IGKV2D-30, IGKV2D-40, IGKV3-11, IGKV3-15, IGKV3-20, IGKV3D-20, IGKV4-1, IGKV5-2, IGLC1, IGLC2, IGLC3, IGLC6, IGLC7, IGLV, IGLV1-40, IGLV1-44, IGLV1-47, IGLV1-51, IGLV2-11, IGLV2-14, IGLV2-23, IGLV2-8, IGLV3-1, IGLV3-19, IGLV3-21, IGLV3-25, IGLV3-27, IGLV6-57, IGLV7-43, V1-11, V1-13, V1-16, V1-20, V1-3, V1-5, V1-7, V1-9, V2-11, V2-15, V2-17, V2-19, V2-8, V3-2, V3-3, V3-4, V4-1, V4-2, V4-6, V5-1, V5-4, V5-6.
- IGKV1-39 inhibits (-) and is acted on by [catalysis, inhibition, same complex] LYN.
- IGKV1-39 inhibits (-) and is acted on by [catalysis, inhibition] BLK, FYN.
- IGKV1-39 is acted on by [activation] CRP.
- IGKV1-39 is acted on by [catalysis, inhibition, same complex, shared input] SYK.
- IGKV1-39 is acted on by [catalysis] FGR, HCK, SRC, YES1.
- IGKV1-39 is functionally linked, without direction, to [same complex, same reaction, shared input] CD22, PTPN6.
- IGKV1-39 is functionally linked, without direction, to [same complex, shared input] CRK, DOCK1, ELMO1, ELMO2, FCAMR, FCER1A, FCER1G, FCGR2B, MS4A2, PIK3CA, PIK3CB, PIK3R1, PIK3R2, SERPING1.
- IGKV1-39 is functionally linked, without direction, to [same complex] AMBP, C1R, C1S, IGHA1, IGHA2, IGHE, JCHAIN.
- IGKV1-39 is functionally linked, without direction, to [shared input] ACTR2, ACTR3, ARPC1A, ARPC1B, ARPC2, ARPC3, ARPC4, ARPC5, MYH2, MYO1C.